Pathway: lipid IV(A) biosynthesis
Organism: Blochmanniella pennsylvanica (strain BPEN)

Class: Glycolipid biosynthesis

Sub-pathway: lipid IV(A) from (3R)-3-hydroxytetradecanoyl-[acyl-carrier-protein] and UDP-N-acetyl-alpha-D-glucosamine
Step 1 of 6: Acyl-[acyl-carrier-protein]--UDP-N-acetylglucosamine O-acyltransferase, gene lpxA (BPEN_291), UniProt Q493C0, EC 2.3.1.129
  a (3R)-hydroxyacyl-[ACP] + UDP-N-acetyl-alpha-D-glucosamine = a UDP-3-O-[(3R)-3-hydroxyacyl]-N-acetyl-alpha-D-glucosamine + holo-[ACP] [RHEA:67812]
  Location: Cytoplasm
  Evidence for the pathway: by sequence model
Step 2 of 6: UDP-3-O-acyl-N-acetylglucosamine deacetylase, gene lpxC (BPEN_151), UniProt Q493P6, EC 3.5.1.108
  a UDP-3-O-[(3R)-3-hydroxyacyl]-N-acetyl-alpha-D-glucosamine + H2O = a UDP-3-O-[(3R)-3-hydroxyacyl]-alpha-D-glucosamine + acetate [RHEA:67816]
  Cofactors: Zn(2+)
  Evidence for the pathway: by sequence model
Step 3 of 6: UDP-3-O-(3-hydroxymyristoyl)glucosamine N-acyltransferase, gene lpxD (BPEN_289), UniProt Q493C2, EC 2.3.1.191
  a UDP-3-O-[(3R)-3-hydroxyacyl]-alpha-D-glucosamine + a (3R)-hydroxyacyl-[ACP] = a UDP-2-N,3-O-bis[(3R)-3-hydroxyacyl]-alpha-D-glucosamine + holo-[ACP] + H(+) [RHEA:53836]
  UDP-3-O-[(3R)-3-hydroxytetradecanoyl]-alpha-D-glucosamine + (3R)-hydroxytetradecanoyl-[ACP] = UDP-2-N,3-O-bis[(3R)-3-hydroxytetradecanoyl]-alpha-D-glucosamine + holo-[ACP] + H(+) [RHEA:17817]
  Function: Catalyzes the N-acylation of UDP-3-O-(hydroxytetradecanoyl)glucosamine using 3-hydroxytetradecanoyl-ACP as the acyl donor. Is involved in the biosynthesis of lipid A, a phosphorylated glycolipid that anchors the lipopolysaccharide to the outer membrane of the cell.
  Evidence for the pathway: by sequence model
Step 4 of 6: UDP-2,3-diacylglucosamine hydrolase, gene lpxH (BPEN_311), UniProt Q493A2, EC 3.6.1.54
  UDP-2-N,3-O-bis[(3R)-3-hydroxytetradecanoyl]-alpha-D-glucosamine + H2O = 2-N,3-O-bis[(3R)-3-hydroxytetradecanoyl]-alpha-D-glucosaminyl 1-phosphate + UMP + 2 H(+) [RHEA:25213]
  Cofactors: Mn(2+)
  Location: Cell inner membrane; Peripheral membrane protein; Cytoplasmic side
  Function: Hydrolyzes the pyrophosphate bond of UDP-2,3-diacylglucosamine to yield 2,3-diacylglucosamine 1-phosphate (lipid X) and UMP by catalyzing the attack of water at the alpha-P atom. Involved in the biosynthesis of lipid A, a phosphorylated glycolipid that anchors the lipopolysaccharide to the outer membrane of the cell.
  Evidence for the pathway: by sequence model
Step 5 of 6: Lipid-A-disaccharide synthase, gene lpxB (BPEN_292), UniProt Q493B9, EC 2.4.1.182
  2-N,3-O-bis[(3R)-3-hydroxytetradecanoyl]-alpha-D-glucosaminyl 1-phosphate + UDP-2-N,3-O-bis[(3R)-3-hydroxytetradecanoyl]-alpha-D-glucosamine = lipid A disaccharide (E. coli) + UDP + H(+) [RHEA:22668]
  a lipid X + a UDP-2-N,3-O-bis[(3R)-3-hydroxyacyl]-alpha-D-glucosamine = a lipid A disaccharide + UDP + H(+) [RHEA:67828]
  Evidence for the pathway: by sequence model
Step 6 of 6: Tetraacyldisaccharide 4'-kinase, gene lpxK (BPEN_389), UniProt Q492T0, EC 2.7.1.130
  a lipid A disaccharide + ATP = a lipid IVA + ADP + H(+) [RHEA:67840]
  Evidence for the pathway: by sequence model
